Pathway figure: Schematic summary of the NFKB dependent proinflammatory pathway
Paper: Fingered Citron Volatile Oil: Extraction Methods, Chemical Composition, Biological Activity, and Product Development. Caiyun Sun, et al. Curr Issues Mol Biol. 2026 Jun;48(6). PMC13298285, F3
Text mining of the figure suggests these Homo sapiens genes: BDNF, SRC, TNF, CCL2, MYD88, MTOR, GSK3B

Caption: Schematic summary of the NF-κB dependent proinflammatory pathway. Created with BioGDP.com [50]
